MNXR201919: reaction in the MetaNetX namespace

Reaction: S-adenosyl-L-homocysteine + 7-hydroxy-8-methoxyflavone + H(+) = S-adenosyl-L-methionine + 7,8-dihydroxyflavone
Mass and charge balanced.
Compounds:
- S-adenosyl-L-homocysteine (MNXM1102167; chebi:57856), C14H20N6O5S, charge 0, SMILES NC1=NC=NC2=C1N=CN2[C@@H]1O[C@H](CSCC[C@H]([NH3+])C(=O)[O-])[C@@H](O)[C@H]1O
- 7-hydroxy-8-methoxyflavone (MNXM1377979; chebi:192828), C16H11O4, charge -1, SMILES COC1=C([O-])C=CC2=C1OC(C1=CC=CC=C1)=CC2=O
- H(+) (MNXM1; mnx:PROTON), H, charge 1, SMILES [H+]
- S-adenosyl-L-methionine (MNXM1363767; chebi:59789), C15H23N6O5S, charge 1, SMILES C[S+](CC[C@H]([NH3+])C(=O)[O-])C[C@H]1O[C@@H](N2C=NC3=C2N=CN=C3N)[C@H](O)[C@@H]1O
- 7,8-dihydroxyflavone (MNXM746193; chebi:192827), C15H9O4, charge -1, SMILES O=C1C=C(C2=CC=CC=C2)OC2=C1C=CC([O-])=C2O

The same reaction in each source database:
- Rhea 73507: 7,8-dihydroxyflavone + S-adenosyl-L-methionine = 7-hydroxy-8-methoxyflavone + S-adenosyl-L-homocysteine + H(+)
